11-hydroxy-delta(9)-tetrahydrocannabinol
Rattus norvegicus, Comparative Toxicogenomics Database, MeSH C001427

Interactions in context:
- 11-hydroxy-delta(9)-tetrahydrocannabinol affects the folding of and results in increased stability of FABP1 protein (PMID 30232874)
- 11-hydroxy-delta(9)-tetrahydrocannabinol inhibits the reaction [anandamide analog binds to FABP1 protein] (PMID 30232874)
- 11-hydroxy-delta(9)-tetrahydrocannabinol binds to and results in increased activity of TRPV2 protein (PMID 18550765)
